MNXR130952: alpha-glucosidase

Reaction: alpha-D-glucose + phenol = phenyl-alpha-D-glucoside + H2O
Mass and charge balanced.
Compounds:
- alpha-D-glucose (MNXM1105027; chebi:17925), C6H12O6, charge 0, SMILES OC[C@H]1O[C@H](O)[C@H](O)[C@@H](O)[C@@H]1O
- phenol (MNXM320; chebi:15882), C6H6O, charge 0, SMILES OC1=CC=CC=C1
- phenyl-alpha-D-glucoside (MNXM74975; metacycM:CPD0-1668), C12H16O6, charge 0, SMILES OC[C@H]1O[C@H](OC2=CC=CC=C2)[C@H](O)[C@@H](O)[C@@H]1O
- H2O (WATER; mnx:WATER), H2O, charge 0, SMILES [H]O[H]
EC numbers: 3.2.1.20 (alpha-glucosidase)

The same reaction in each source database:
- SABIO-RK 11959: H2O + Phenyl alpha-D-glucoside = alpha-D-Glucose + Phenol
